Possible Homo sapiens genes, matched automatically to the figure's text: BCR, LYN, SYK, BLNK, GRB2, BTK
Possible Mus musculus genes, matched automatically to the figure's text: Bcr, Lyn, Syk, Blnk, Grb2, ras, Btk

Caption: A critical step in BCR signaling is Bruton’s tyrosine kinase (BTK) which feeds forward into IP3 receptor-mediated Ca2+ release from the ER (left side of figure) and through the Ras-Raf-Mek-Erk pathway (right side of figure). The Bcl-2 protein is located on both the ER and mitochondria where it regulates Ca2+ signals important in generating a variety of light and death decisions.
Paper: Targeting Bcl-2-IP3 receptor interaction to treat cancer: A novel approach inspired by nearly a century treating cancer with adrenal corticosteroid hormones. Clark W. Distelhorst. Biochim Biophys Acta Mol Cell Res. 2018 Nov;1865(11 Pt B):1795-1804. PMC6345611, F1
Pathway figure: B-cell receptor (BCR) signaling pathways important to the pathophysiology and treatment options for chronic lymphocytic leukemia (CLL)
